NEDD9: pathway-derived functional interactions
Reactome functional interaction network. Organism: Homo sapiens.

NEDD9 is acted on by [expression control] ESR1, NR3C1, RAD21, RARA.